Ortholog: sesquiterpenoid omega-hydroxylase
KEGG ortholog K15826
Symbol: CYP4C7

[Reactions catalysed]
Juvenile hormone III <=> 12-trans-Hydroxy juvenile hormone III (R08155)

[Pathways]
Insect hormone biosynthesis (map00981)

[References]
Sutherland TD et al. A cytochrome P450 terpenoid hydroxylase linked to the suppression of insect juvenile hormone synthesis. Proc Natl Acad Sci U S A 95:12884-9 (1998) PMID:9789009
Helvig C et al. CYP15A1, the cytochrome P450 that catalyzes epoxidation of methyl farnesoate to juvenile hormone III in cockroach corpora allata. Proc Natl Acad Sci U S A 101:4024-9 (2004) doi:10.1073/pnas.0306980101
